Pathogenesis of Distal Symmetrical Polyneuropathy in Diabetes
Pathogenesis of Distal Symmetrical Polyneuropathy in Diabetes. Sasha Smith, et al. Life (Basel). 2022 Jul;12(7):1074. PMC9319251, F2

Metabolic mechanisms of hyperglycemia in distal symmetrical polyneuropathy in diabetes. This cross-sectional diagram of a peripheral myelinated sensory neuron depicts the various hypothesized metabolic mechanisms of hyperglycemia (polyol, glycation, protein kinase C, poly (ADP-ribose) polymerase and hexosamine pathways) and their interconnection, which are critical in DSPN pathogenesis and neuronal dysfunction. As shown, only the glycation pathway via AGEs acts on an extracellular level, while the others act on an intracellular level. Blue labels represent molecules and red labels represent neuropathic outcomes. ↑ refers to an increase and ↓ refers to a decrease. AGEs, advanced glycation end products; ADP, adenosine diphosphate; ATP, adenosine triphosphate; NA+, sodium ion; NAD+, nicotinamide adenine dinucleotide; NADH, nicotinamide adenine dinucleotide plus hydrogen; Na+/K+-ATPase, sodium–potassium ATPase; NF-ĸB, nuclear factor kappa B; PARP, poly (ADP-ribose) polymerase; PKC, protein kinase C, RAGEs, receptors for advanced glycation end products; ROS, reactive oxygen species; Sp1, specificity protein 1; UDP-GlcNAc, uridine diphosphate N-acetylglucosamine.
